MNXR176424: RXN-12441.c

Reaction: Diphyllin (MNXM17318) + NADP(+) (MNXM5) + H2O (WATER) = H(+) (MNXM1) + O2 (MNXM735438) + NADPH (MNXM738702) + Justicidin B (MNXM8782)
Mass and charge balanced.
EC numbers: 1.14.13.-

The same reaction in each source database:
- ModelSEED rxn22908 (RXN-12441.c): NADPH + O2 + H+ + Justicidin B = H2O + NADP + Diphyllin
